Pathway figure: RIPO model for rDNA transcription regulation by the ARF‐TTF1‐lncRNA pathway
Paper: Interpreting the Origins and Functions of Noncoding RNAs From the Ribosomal Genes. Tom Moss, et al. J Cell Physiol. 2025 Aug 06;240(8). PMC12326227, F2

Caption: The RIPO model for rDNA transcription regulation by the ARF‐TTF1‐lncRNA pathway. (A) LncRNA Induced Promoter Occlusion (RIPO) is suppressed by TTF1 arrest of Spacer Promoter‐driven transcription to maintain maximal 47S pre‐rRNA synthesis. (B) Accumulation of p14/p19ARF leads to displacement of TTF1 from the rDNA, allowing transcription from the Spacer Promoter to readthrough the 47S gene promoter. This leads to promoter interference or occlusion by displacing the RPI initiation complex and in this way suppresses 47S pre‐rRNA synthesis
